(E)-2-methylbutanal oxime monooxygenase
EC 1.14.14.41
Class: Oxidoreductases > Acting on paired donors, with incorporation or reduction of molecular oxygen > With reduced flavin or flavoprotein as one donor, and incorporation of one atom of oxygen into the other donor
Systematic name: (E)-2-methylbutanal oxime,[reduced NADPH---hemoprotein reductase]:oxygen oxidoreductase
Also called: CYP71E7 (gene name)

[Reaction]
  (1) (E)-2-methylbutanal oxime + [reduced NADPH---hemoprotein reductase] + O2 = 2-hydroxy-2-methylbutanenitrile + [oxidized NADPH---hemoprotein reductase] + 2 H2O (overall reaction)
  (1a) (E)-2-methylbutanal oxime = (Z)-2-methylbutanal oxime
  (1b) (Z)-2-methylbutanal oxime = 2-methylbutanenitrile + H2O
  (1c) 2-methylbutanenitrile + [reduced NADPH---hemoprotein reductase] + O2 = 2-hydroxy-2-methylbutanenitrile + [oxidized NADPH---hemoprotein reductase] + H2O
  (2) (E)-2-methylpropanal oxime + [reduced NADPH---hemoprotein reductase] + O2 = 2-hydroxy-2-methylpropanenitrile + [oxidized NADPH---hemoprotein reductase] + 2 H2O (overall reaction)
  (2a) (E)-2-methylpropanal oxime = (Z)-2-methylpropanal oxime
  (2b) (Z)-2-methylpropanal oxime = 2-methylpropanenitrile + H2O
  (2c) 2-methylpropanenitrile + [reduced NADPH---hemoprotein reductase] + O2 = 2-hydroxy-2-methylpropanenitrile + [oxidized NADPH---hemoprotein reductase] + H2O

[Reactions in KEGG]
  (E)-2-Methylbutanal oxime + [Reduced NADPH---hemoprotein reductase] + Oxygen <=> (2R)-2-Hydroxy-2-methylbutanenitrile + [Oxidized NADPH---hemoprotein reductase] + 2 H2O (R11597)
  (E)-2-Methylbutanal oxime <=> (Z)-2-Methylbutanal oxime (R10030)
  (Z)-2-Methylbutanal oxime <=> 2-Methylbutanenitrile + H2O (R11639)
  2-Methylbutanenitrile + [Reduced NADPH---hemoprotein reductase] + Oxygen <=> (2R)-2-Hydroxy-2-methylbutanenitrile + [Oxidized NADPH---hemoprotein reductase] + H2O (R11640)
  (E)-2-Methylpropanal oxime + [Reduced NADPH---hemoprotein reductase] + Oxygen <=> Acetone cyanohydrin + [Oxidized NADPH---hemoprotein reductase] + 2 H2O (R11598)
  (E)-2-Methylpropanal oxime <=> (Z)-2-Methylpropanal oxime (R10034)
  (Z)-2-Methylpropanal oxime <=> Isobutyronitrile + H2O (R11641)
  Isobutyronitrile + [Reduced NADPH---hemoprotein reductase] + Oxygen <=> Acetone cyanohydrin + [Oxidized NADPH---hemoprotein reductase] + H2O (R11642)

[Substrates]
  (E)-2-methylbutanal oxime; [reduced NADPH---hemoprotein reductase]; O2; (Z)-2-methylbutanal oxime; 2-methylbutanenitrile; (E)-2-methylpropanal oxime; (Z)-2-methylpropanal oxime; 2-methylpropanenitrile

[Products]
  2-hydroxy-2-methylbutanenitrile; [oxidized NADPH---hemoprotein reductase]; H2O; (Z)-2-methylbutanal oxime; 2-methylbutanenitrile; 2-hydroxy-2-methylpropanenitrile; (Z)-2-methylpropanal oxime; 2-methylpropanenitrile

[Pathways]
  Cyanoamino acid metabolism (map00460)
  Metabolic pathways (map01100)
  Biosynthesis of secondary metabolites (map01110)

[Comment]
  This cytochrome P-450 (heme thiolate) enzyme is involved in the biosynthesis of the cyanogenic glucosides lotaustralin and linamarin. It catalyses three different activities - isomerization of its substrate, the (E) isomer, to the (Z) isomer, dehydration, and C-hydroxylation.

[Orthologs]
  (E)-2-methylbutanal oxime monooxygenase (CYP71E7, K16265)

[History]
  EC 1.14.14.41 created 2017

[References]
  Jorgensen K et al. Biosynthesis of the cyanogenic glucosides linamarin and lotaustralin in cassava: isolation, biochemical characterization, and expression pattern of CYP71E7, the oxime-metabolizing cytochrome P450 enzyme. Plant Physiol 155:282-92 (2011) PMID:21045121
